Ortholog: diguanylate cyclase
KEGG ortholog K13590
Symbol: dgcB
EC: 2.7.7.65

## Pathways
Cell cycle - Caulobacter (map04112)

## Functional classification
Enzymes > 2. Transferases > 2.7  Transferring phosphorus-containing groups > 2.7.7  Nucleotidyltransferases > 2.7.7.65  diguanylate cyclase

## Genes in model organisms
Pseudomonas aeruginosa PAO1: PA5487

## Cross-references
COG: COG2199
GO: 0052621

## References
Jenal U. The role of proteolysis in the Caulobacter crescentus cell cycle and development. Res Microbiol 160:687-95 (2009) PMID:19781638 [Caulobacter]
Tamayo R et al. Role of cyclic Di-GMP during el tor biotype Vibrio cholerae infection: characterization of the in vivo-induced cyclic Di-GMP phosphodiesterase CdpA. Infect Immun 76:1617-27 (2008) doi:10.1128/IAI.01337-07
